# Purinergic/uridine
Organism: Homo sapiens
Source: HPMR, subsubclass

Members (17):
- GPR174, GPR18, GPR20, GPR55, GPR87, LPAR4, LPAR5, OXGR1, P2RY1, P2RY10, P2RY11, P2RY12, P2RY13, P2RY2, P2RY4, P2RY6, SUCNR1